Mfap2 (MGI:MGI:99559)
Organism: Mus musculus
Type: Gene Ontology causal activity model

Annotated activities:
- Mfap2 has fibrinogen binding [direct assay: PMID 18281502]
- Mfap2 has fibronectin binding; input Fn1 [physical interaction: PMID 18281502]
- Mfap2 acts causally upstream of or within platelet formation [mutant phenotype: PMID 18281502]
- Mfap2 has protein binding; input Vwf [physical interaction: PMID 18281502]
Other statements:
- Mfap2 (located in microfibril (part of ciliary body)) [direct assay: PMID 26405179]
- Mfap2 (located in microfibril (part of lens capsule)) [direct assay: PMID 26405179]